MNXR106106: Resistance-Nodulation-Cell Division (RND)

Reaction: 3,3',5-triiodo-L-thyronine (MNXM1013) [side 1] + hydrogencarbonate (MNXM1094693) [side 2] + Glutathionyl-leuc4 (MNXM162246) [side 2] = 3,3',5-triiodo-L-thyronine (MNXM1013) [side 2] + hydrogencarbonate (MNXM1094693) [side 1] + Glutathionyl-leuc4 (MNXM162246) [side 1]
Mass and charge balanced. Transport between compartments.
Compounds:
- 3,3',5-triiodo-L-thyronine (MNXM1013; chebi:533015), C15H12I3NO4, charge 0, SMILES [NH3+][C@@H](CC1=CC(I)=C(OC2=CC=C(O)C(I)=C2)C(I)=C1)C(=O)[O-]
- hydrogencarbonate (MNXM1094693; chebi:17544), CHO3, charge -1, SMILES [H]OC(=O)[O-]
- Glutathionyl-leuc4 (MNXM162246; biggM:HC02199)
EC numbers: 2.A.60.1.14

The same reaction in each source database:
- BiGG r2209 (Resistance-Nodulation-Cell Division (RND)): Bicarbonate [extracellular] + Triiodothyronine [cytosol] + Glutathionyl-leuc4 [extracellular] = Bicarbonate [cytosol] + Triiodothyronine [extracellular] + Glutathionyl-leuc4 [cytosol]
